amikacin + ITP = 4'-inosinylylamikacin + diphosphate
Rhea reaction RHEA:83731

Left side:
- amikacin [amikacin(4+)]: CHEBI:84739; formula C22H47N5O13, charge 4; SMILES [NH3+]CC[C@H](O)C(=O)N[C@@H]1C[C@H]([NH3+])[C@@H](O[C@H]2O[C@H](C[NH3+])[C@@H](O)[C@H](O)[C@H]2O)[C@H](O)[C@H]1O[C@H]1O[C@H](CO)[C@@H](O)[C@H]([NH3+])[C@H]1O
- ITP [ITP(4−)]: CHEBI:61402; formula C10H11N4O14P3, charge -4; SMILES O=c1[nH]cnc2c1ncn2[C@@H]1O[C@H](COP(=O)([O-])OP(=O)([O-])OP(=O)([O-])[O-])[C@@H](O)[C@H]1O
Right side:
- 4'-inosinylylamikacin [4'-inosinylylamikacin(3+)]: CHEBI:233259; formula C32H57N9O20P, charge 3; SMILES [NH3+]CC[C@H](O)C(=O)N[C@@H]1C[C@H]([NH3+])[C@@H](O[C@H]2O[C@H](C[NH3+])[C@@H](OP(=O)([O-])OC[C@H]3O[C@@H](n4cnc5c(=O)[nH]cnc54)[C@H](O)[C@@H]3O)[C@H](O)[C@H]2O)[C@H](O)[C@H]1O[C@H]1O[C@H](CO)[C@@H](O)[C@H]([NH3+])[C@H]1O
- diphosphate [diphosphate(3−)]: CHEBI:33019; formula HO7P2, charge -3; SMILES O=P([O-])([O-])OP(=O)([O-])O
Reaction SMILES (left to right): [NH3+]CC[C@H](O)C(=O)N[C@@H]1C[C@H]([NH3+])[C@@H](O[C@H]2O[C@H](C[NH3+])[C@@H](O)[C@H](O)[C@H]2O)[C@H](O)[C@H]1O[C@H]1O[C@H](CO)[C@@H](O)[C@H]([NH3+])[C@H]1O.O=C1NC=NC2=C1N=CN2[C@@H]1O[C@H](COP(=O)([O-])OP(=O)([O-])OP(=O)([O-])[O-])[C@@H](O)[C@H]1O>>[NH3+]CC[C@H](O)C(=O)N[C@@H]1C[C@H]([NH3+])[C@@H](O[C@H]2O[C@H](C[NH3+])[C@@H](OP(=O)([O-])OC[C@H]3O[C@@H](N4/C=N\C5=C4N=CNC5=O)[C@H](O)[C@@H]3O)[C@H](O)[C@H]2O)[C@H](O)[C@H]1O[C@H]1O[C@H](CO)[C@@H](O)[C@H]([NH3+])[C@H]1O.O=P([O-])([O-])OP(=O)([O-])O
Status: approved, chemically balanced.

Enzymes curated in Swiss-Prot (2 proteins, 2 organisms):
- Staphylococcus aureus: knt, Aminoglycoside nucleotidyltransferase (4') (P05057; experimental; PMID:21040710)
- Bacillus sp: knt, Aminoglycoside nucleotidyltransferase (4') (P05058; by similarity)

Literature: PMID:21040710
